PIK3C2A (Homo sapiens): relations recorded in PathBank
These relations were computed from reaction records, so a cited paper may support only one of the underlying steps.

PIK3C2A catalyses a step that follows the step catalysed by INPP5D; INPP5E [PMID 7624799, 7713498, 7721860, 7761412, 8246984, 8634694 and 12 more]; PI4KA [PMID 9148941, 9337861, 9405935, 9516481, 9878262, 10101268 and 6 more]; SYNJ1 [PMID 7624799, 7713498, 7721860, 7761412, 8246984, 8552192 and 25 more].
PIK3C2A catalyses a step that precedes the step catalysed by PIP5K1A [PMID 1850246, 1851250, 2174884, 7624799, 7628435, 7713498 and 27 more]; SYNJ1.